Peptidoglycan recycling in Methylobacillus flagellatus (strain ATCC 51484 / DSM 6875 / VKM B-1610 / KT)

Class: Cell wall biogenesis

Member: Beta-hexosaminidase, gene nagZ (Mfla_1845), UniProt Q1H075, EC 3.2.1.52
  Hydrolysis of terminal non-reducing N-acetyl-D-hexosamine residues in N-acetyl-beta-D-hexosaminides.
  Location: Cytoplasm
  Evidence for the pathway: by sequence model
